# L-Cysteinolate
KEGG compound C23155
Also called: (2R)-2-Amino-3-hydroxypropane-1-sulfonate

Properties:
* Formula: C3H9NO4S
* Exact mass: 155.0252
* Mol weight: 155.18

Pathways:
* Cysteine and methionine metabolism (map00270)
* Metabolic pathways (map01100)

Cross-references:
* PubChem: 528799005
